An enzyme

[Reaction]
an acyl-[acyl-carrier protein] + S-adenosyl-L-methionine = an [acyl-carrier protein] + S-methyl-5'-thioadenosine + an N-acyl-L-homoserine lactone

[Reactions in KEGG]
Butyryl-[acp] + S-Adenosyl-L-methionine <=> Acyl-carrier protein + 5'-Methylthioadenosine + N-Butyryl-L-homoserine lactone (R08939)
Acyl-[acyl-carrier protein] + S-Adenosyl-L-methionine <=> Acyl-carrier protein + 5'-Methylthioadenosine + N-Acyl-L-homoserine lactone (R08940)

[Substrates]
acyl-[acyl-carrier protein]; S-adenosyl-L-methionine

[Products]
[acyl-carrier protein]; S-methyl-5'-thioadenosine; N-acyl-L-homoserine lactone

[Pathways]
Cysteine and methionine metabolism (map00270)
Metabolic pathways (map01100)

Name of this enzyme: acyl-homoserine-lactone synthase
EC 2.3.1.184
Class: Transferases > Acyltransferases > Transferring groups other than aminoacyl groups
Systematic name: acyl-[acyl-carrier protein]:S-adenosyl-L-methionine acyltranserase (lactone-forming, methylthioadenosine-releasing)
Also called: acyl-homoserine lactone synthase; acyl homoserine lactone synthase; acyl-homoserinelactone synthase; acylhomoserine lactone synthase; AHL synthase; AHS; AHSL synthase; AhyI; AinS; AinS protein; autoinducer synthase; autoinducer synthesis protein rhlI; EsaI; ExpISCC1; ExpISCC3065; LasI; LasR; LuxI; LuxI protein; LuxM; N-acyl homoserine lactone synthase; RhlI; YspI; acyl-[acyl carrier protein]:S-adenosyl-L-methionine acyltranserase (lactone-forming, methylthioadenosine-releasing)

[Comment]
Acyl-homoserine lactones (AHLs) are produced by a number of bacterial species and are used by them to regulate the expression of virulence genes in a process known as quorum-sensing. Each bacterial cell has a basal level of AHL and, once the population density reaches a critical level, it triggers AHL-signalling which, in turn, initiates the expression of particular virulence genes [5]. N-(3-Oxohexanoyl)-[acyl-carrier protein] and hexanoyl-[acyl-carrier protein] are the best substrates [1]. The fatty-acyl substrate is derived from fatty-acid biosynthesis through acyl-[acyl-carrier protein] rather than from fatty-acid degradation through acyl-CoA [1]. S-Adenosyl-L-methionine cannot be replaced by methionine, S-adenosylhomocysteine, homoserine or homoserine lactone [1].

[Orthologs]
acyl homoserine lactone synthase (expI, esaI, K22956)
acyl homoserine lactone synthase (lasI, K13060)
acyl homoserine lactone synthase (raiI, K20249)
acyl homoserine lactone synthase (cviI, K22957)
acyl homoserine lactone synthase (cciI, K20250)
acyl homoserine lactone synthase (cinI, K20248)
acyl homoserine lactone synthase (rhlI, phzI, K13061)
acyl homoserine lactone synthase (traI, avsI, K22955)
acyl homoserine lactone synthase (sinI, avsI, K22968)
acyl homoserine lactone synthase (luxI, K22954)
acyl homoserine lactone synthase (ainS, luxM, K13062)

[History]
EC 2.3.1.184 created 2007

[References]
Schaefer AL et al. Generation of cell-to-cell signals in quorum sensing: acyl homoserine lactone synthase activity of a purified Vibrio fischeri LuxI protein. Proc Natl Acad Sci U S A 93:9505-9 (1996) PMID:8790360
Watson WT et al. Crystallization and rhenium MAD phasing of the acyl-homoserinelactone synthase EsaI. Acta Crystallogr D Biol Crystallogr 57:1945-9 (2001) PMID:11717525
Chakrabarti S and Sowdhamini R. Functional sites and evolutionary connections of acylhomoserine lactone synthases. Protein Eng 16:271-8 (2003) PMID:12736370
Hanzelka BL et al. Acylhomoserine lactone synthase activity of the Vibrio fischeri AinS protein. J Bacteriol 181:5766-70 (1999) PMID:10482519
Parsek MR et al. Acyl homoserine-lactone quorum-sensing signal generation. Proc Natl Acad Sci U S A 96:4360-5 (1999) PMID:10200267
Ulrich RL. Quorum quenching: enzymatic disruption of N-acylhomoserine lactone-mediated bacterial communication in Burkholderia thailandensis. Appl Environ Microbiol 70:6173-80 (2004) PMID:15466564
Gould TA et al. Structure of the Pseudomonas aeruginosa acyl-homoserinelactone synthase LasI. Mol Microbiol 53:1135-46 (2004) PMID:15306017
Raychaudhuri A et al. Chemical mechanism and substrate specificity of RhlI, an acylhomoserine lactone synthase from Pseudomonas aeruginosa. Biochemistry 44:2974-81 (2005) PMID:15723540
Gould TA et al. Specificity of acyl-homoserine lactone synthases examined by mass spectrometry. J Bacteriol 188:773-83 (2006) PMID:16385066
